MNXR183315: tRNA-guanosine34:7-aminomethyl-7-carbaguanine tRNA-D-ribosyltransferase

Reaction: tRNA 7-aminomethyl-7-carbaguanine + guanine = 7-aminomethyl-7-carbaguanine + tRNA guanine
Not balanced or not checked.
Compounds:
- tRNA 7-aminomethyl-7-carbaguanine (MNXM1100305; seedM:cpd31110)
- guanine (MNXM733114; chebi:16235), C5H5N5O, charge 0, SMILES NC1=NC2=C(N=CN2)C(=O)N1
- 7-aminomethyl-7-carbaguanine (MNXM1104395; chebi:58703), C7H10N5O, charge 1, SMILES NC1=NC2=C(C(=O)N1)C(C[NH3+])=CN2
- tRNA guanine (MNXM735038; seedM:cpd11985)

The same reaction in each source database:
- ModelSEED rxn40082 (tRNA-guanosine34:7-aminomethyl-7-carbaguanine tRNA-D-ribosyltransferase): tRNA guanine + 7-Aminomethyl-7-carbaguanine = Guanine + tRNA 7-aminomethyl-7-carbaguanine
